MNXR206542: reaction in the MetaNetX namespace

Reaction: UDP + all-trans-retinoyl-1-O-(beta-D-glucuronate) = UDP-alpha-D-glucuronate + 9-cis-retinoate
Mass and charge balanced.

The same reaction in each source database:
- VMH RE2150C: UDP-D-glucuronate + 9-cis-retinoate => UDP + 9-cis-retinoyl-beta-D-glucuronide
- VMH RE2150R: UDP-D-glucuronate + 9-cis-retinoate => UDP + 9-cis-retinoyl-beta-D-glucuronide
